CadR-PbrR - Rhodobacterales
Rhodobacterales, RegPrecise 3

Biological process: Lead resistance; Cadmium resistance
Effector: Lead ion, (Pb2+); Cadmium, ion (Cd2+)
Regulator family: MerR
Regulator type: Transcription factor
Regulation mode: activator
Genomes: Silicibacter TM1040 (1 genes); Sulfitobacter sp. EE-36 (3 genes); Roseovarius nubinhibens ISM (6 genes); Hyphomonas neptunium ATCC 15444 (2 genes); Oceanicola batsensis HTCC2597 (13 genes); Rhodobacter sphaeroides 2.4.1 (1 genes); Oceanicola granulosus HTCC2516 (1 genes); Roseobacter sp. MED193 (9 genes); Roseovarius sp. 217 (6 genes); Rhodobacterales bacterium HTCC2654 (8 genes); Paracoccus denitrificans PD1222 (2 genes)
Most common sites: ATCCTCTAGCTACTGTAGGTT, AAGCTCTAGTTACTGTAGGGG, AACCTCTAGCCACTAGAAGTC, AAGCTCTAGCTACTGTAGGGG, AACCTCTAGTAGCTTTAGGAG, AAGCTACAGTGACTGTAGCAA

Regulated gene orthologs, most conserved first:
- cadA (Lead, cadmium, zinc and mercury transporting ATPase (EC 3.6.3.3)): 9 of 11 genomes (EE36_00945, ISM_17615, OB2597_16572, RSP_1791, OG2516_17805, MED193_15017, ROS217_03080, RB2654_22328, Pden_0212)
- czcD (Co/Zn/Cd efflux protein): 7 of 11 genomes (TM1040_2930, ISM_17530, HNE_1727, OB2597_16647, MED193_02250, ROS217_02945, RB2654_22403)
- cadR (Cadmium resistance transcriptional regulator, MerR family): 5 of 11 genomes (ISM_17535, OB2597_16642, MED193_02240, ROS217_02950, RB2654_22398)
- PF03734 (hypothetical protein): 5 of 11 genomes (ISM_17625, OB2597_16567, MED193_02170, ROS217_02925, RB2654_22323)
- PF01841 (Transglutaminase-like protein): 4 of 11 genomes (ISM_17525, OB2597_05255, MED193_02255, RB2654_22408)
- czcD2 (Co/Zn/Cd efflux protein): 4 of 11 genomes (ISM_17520, OB2597_16657, MED193_02260, RB2654_10329)
- copG (Predicted metal binding protein): 2 of 11 genomes (EE36_00950, OB2597_05210)
- cadR2 (Cadmium resistance transcriptional regulator, MerR family): 2 of 11 genomes (OB2597_05245, MED193_15022)
- PF02694 (Protein of unknown function UPF0060): 2 of 11 genomes (OB2597_05250, MED193_02245)
- PF11964 (hypothetical protein): 2 of 11 genomes (OB2597_16662, RB2654_22418)
- lspA (Lipoprotein signal peptidase (EC 3.4.23.36)): 1 of 11 genomes (HNE_1728)
- czcD3 (Co/Zn/Cd efflux protein): 1 of 11 genomes (OB2597_05260)
